An enzyme

## Reaction
UDP-glucose + vomilenine = UDP + raucaffricine

## Reactions in KEGG
UDP-glucose + Vomilenine <=> UDP + Raucaffricine (R05882)

## Substrates
UDP-glucose; vomilenine

## Products
UDP; raucaffricine

## Pathways
Indole alkaloid biosynthesis (map00901)
Biosynthesis of secondary metabolites (map01110)

Name of this enzyme: vomilenine glucosyltransferase
EC 2.4.1.219
Class: Transferases > Glycosyltransferases > Hexosyltransferases
Systematic name: UDP-glucose:vomilenine 21-O-beta-D-glucosyltransferase
Also called: UDPG:vomilenine 21-beta-D-glucosyltransferase

## Comment
The indole alkaloid raucaffricine accumulates during the culture of Rauvolfia cell suspensions.

## Orthologs
raucaffricine beta-D-glucosidase / vomilenine glucosyltransferase (RG, K12695)

## History
EC 2.4.1.219 created 2002

## References
Warzecha H et al. Purification, partial amino acid sequence and structure of the product of raucaffricine-O-beta-D-glucosidase from plant cell cultures of Rauwolfia serpentina. Phytochemistry 50:1099-109 (1999) PMID:10234858
Warzecha H et al. Molecular cloning and functional bacterial expression of a plant glucosidase specifically involved in alkaloid biosynthesis. Phytochemistry 54:657-66 (2000) PMID:10975500
Ruyter CM and Stockigt J. Enzymatic formation of raucaffricine, the major indole alkaloid of Rauwolfia serpentina cell-suspension cultures. Helv Chim Acta 74:1707-1712 (1991)
